Organism: Homo sapiens
Modification: phosphorylation

Substrates and sites (the sources may list a subunit or partner of the modifying enzyme):
CDKN1A: Ser146 [SIGNOR; PMID 31575057]

Enzyme: PLCG2
Protein name: 1-phosphatidylinositol 4,5-bisphosphate phosphodiesterase gamma-2